One subsystem of OptFlux repository model iOD907, a genome-scale metabolic model of Kluyveromyces lactis NRRL Y-1140: 3 reactions and 3 genes.

reaction | equation | compartment | EC | gene rule | PMID
R01513 C3 (3-Phospho-D-glycerate+NAD+=>3-Phosphonooxypyruvate+NADH+H+) | C00003 NAD+ + C00197 3-Phospho-D-glycerate -> C00004 NADH + C03232 3-Phosphonooxypyruvate + C00080 H+ | cytoplasmic | 1.1.1.95 | SER33_KLULA_KLLA0C09306g | -
R04173 C3 (3-Phosphonooxypyruvate+L-Glutamate=>O-Phospho-L-serine+2-Oxoglutarate) | C03232 3-Phosphonooxypyruvate + C00025 L-Glutamate -> C01005 O-Phospho-L-serine + C00026 2-Oxoglutarate | cytoplasmic | 2.6.1.52 | SER1_KLULA_KLLA0C04818g | -
R00582 C3 (O-Phospho-L-serine+H2O=>L-Serine+Orthophosphate) | C00001 H2O + C01005 O-Phospho-L-serine -> C00065 L-Serine + C00009 Orthophosphate | cytoplasmic | 3.1.3.3 | SER2_KLULA_KLLA0E16369g | -

Subsystem: Glycine, serine and threonine metabolism and Methane metabolism